(2E)-N-acyl-2-dehydroaromatic amino acid cyclase (oxazolone-forming)
KEGG reaction R13722

[Equation]
ATP + (2E)-N-Acyl-2-dehydrophenylalanine <=> AMP + Diphosphate + Alkylphenazolone
